Pathway: molybdopterin biosynthesis
Organism: Limosilactobacillus fermentum (strain NBRC 3956 / LMG 18251) (Lactobacillus fermentum)

Class: Cofactor biosynthesis

Member: GTP 3',8-cyclase, gene moaA (LAF_1080), UniProt B2GCN4, EC 4.1.99.22
  GTP + AH2 + S-adenosyl-L-methionine = (8S)-3',8-cyclo-7,8-dihydroguanosine 5'-triphosphate + 5'-deoxyadenosine + L-methionine + A + H(+) [RHEA:49576]
  Cofactors: [4Fe-4S] cluster
  Evidence for the pathway: by sequence model
Member: Cyclic pyranopterin monophosphate synthase, gene moaC (LAF_1066), UniProt B2GCM0, EC 4.6.1.17
  (8S)-3',8-cyclo-7,8-dihydroguanosine 5'-triphosphate = cyclic pyranopterin phosphate + diphosphate [RHEA:49580]
  Evidence for the pathway: by sequence model
